Pathway: tetrahydrofolate interconversion
Organism: Aliivibrio fischeri (strain ATCC 700601 / ES114) (Vibrio fischeri)

Class: One-carbon metabolism

Member: Formate--tetrahydrofolate ligase, gene fhs (VF_1793), UniProt Q5E3V8, EC 6.3.4.3
  (6S)-5,6,7,8-tetrahydrofolate + formate + ATP = (6R)-10-formyltetrahydrofolate + ADP + phosphate [RHEA:20221]
  Evidence for the pathway: by sequence model
Member: Bifunctional protein FolD, gene folD (VF_1770), UniProt Q5E3Y1, EC 1.5.1.5, 3.5.4.9
  (6R)-5,10-methylene-5,6,7,8-tetrahydrofolate + NADP(+) = (6R)-5,10-methenyltetrahydrofolate + NADPH [RHEA:22812]
  (6R)-5,10-methenyltetrahydrofolate + H2O = (6R)-10-formyltetrahydrofolate + H(+) [RHEA:23700]
  Evidence for the pathway: by sequence model
Member: Serine hydroxymethyltransferase, gene glyA (VF_0695), UniProt Q5E706, EC 2.1.2.1
  (6R)-5,10-methylene-5,6,7,8-tetrahydrofolate + glycine + H2O = (6S)-5,6,7,8-tetrahydrofolate + L-serine [RHEA:15481]
  Cofactors: pyridoxal 5'-phosphate
  Location: Cytoplasm
  Evidence for the pathway: by sequence model
